Bacillus amyloliquefaciens SC06 Induced AKT–FOXO Signaling Pathway-Mediated Autophagy to Alleviate Oxidative Stress in IPEC-J2 Cells
Bacillus amyloliquefaciens SC06 Induced AKT–FOXO Signaling Pathway-Mediated Autophagy to Alleviate Oxidative Stress in IPEC-J2 Cells. Li Tang, et al. Antioxidants (Basel). 2021 Oct;10(10):1545. PMC8533163, F8

Proposed model of the protective effect of BaSC06 in DQ-induced oxidative stress and apoptosis. (1) BaSC06 inhibited the AKT-FOXO signaling pathway by inhibiting the expression of p-AKT, p-FOXO and increasing the expression of SIRT1, thereby increasing the gene expression of the ATG5-ATG12 complex to induce autophagy. (2) BaSC06 attenuate apoptosis by modulating the activities of antioxidant enzymes, the expression of the apoptotic proteins Bcl2, Bax, Caspase 3 and Caspase 8 to alleviate oxidative stress.

Automatic matches of the figure's words to Homo sapiens gene names (unchecked): BAX, BCL2, FOXO3, ATG12, ATG5, ATG14, SIRT1
